Tblastx comparison of the C-P lyase complex
Genome sequence of Shinella sp. strain DD12, isolated from homogenized guts of starved Daphnia magna. Anja Poehlein, et al. Stand Genomic Sci. 2016;11:14. PMC4748535, Fig. 3

Tblastx comparison of the C-P lyase complex. An E-value cutoff of 1e-10 was used and visualization was done with the program Easyfig []. Functional genes of the C-P lyase complex were marked in green, accessory genes in orange, the ABC-type transporter in blue and the regulatory subunit in red. Genes not directly associated with this pathway are marked in grey

Possible Homo sapiens genes, matched automatically to the figure's text: PRKAR2A, PRKAR1B, PRKAR2B, PTCRA, PRKACG, AKR1A1, PRKACA, PRKACB, PRKAR1A
